MNXR162828: Triacylglycerol acylhydrolase (16:1(9Z)/20:5(5Z,8Z,11Z,14Z,17Z)/18:3(6Z,9Z,12Z))

Reaction: 1,2-Diacyl-sn-glycerol(16:1(9Z)/20:5(5Z,8Z,11Z,14Z,17Z)) (MNXM1091529) + (6Z,9Z,12Z)-octadecatrienoate (MNXM3995) = Triacylglycerol (16:1(9Z)/20:5(5Z,8Z,11Z,14Z,17Z)/18:3(6Z,9Z,12Z)) (MNXM1094208) + H2O (WATER)
Not balanced or not checked.

The same reaction in each source database:
- BiGG TAGAH_HDE_EPA_GLNA_c (Triacylglycerol acylhydrolase (16:1(9Z)/20:5(5Z,8Z,11Z,14Z,17Z)/18:3(6Z,9Z,12Z))): H+ + Gamma-linolenic acid + 1,2-Diacyl-sn-glycerol(16:1(9Z)/20:5(5Z,8Z,11Z,14Z,17Z)) = H2O H2O + Triacylglycerol (16:1(9Z)/20:5(5Z,8Z,11Z,14Z,17Z)/18:3(6Z,9Z,12Z))
